MNXR146413: L-serine hydrolyase

Reaction: glyceraldehyde 3-phosphate (MNXM1372044) + L-tryptophan (MNXM741553) + H2O (WATER) = 2 H(+) (MNXM1) + (1S,2R)-1-C-(indol-3-yl)glycerol 3-phosphate (MNXM730763) + L-serine (MNXM737787)
Mass and charge balanced.
Compounds:
- glyceraldehyde 3-phosphate (MNXM1372044; chebi:17138), C3H7O6P, charge 0, SMILES O=CC(O)COP(=O)(O)O
- L-tryptophan (MNXM741553; chebi:57912), C11H12N2O2, charge 0, SMILES [NH3+][C@@H](CC1=CNC2=C1C=CC=C2)C(=O)[O-]
- H2O (WATER; mnx:WATER), H2O, charge 0, SMILES [H]O[H]
- H(+) (MNXM1; mnx:PROTON), H, charge 1, SMILES [H+]
- (1S,2R)-1-C-(indol-3-yl)glycerol 3-phosphate (MNXM730763; chebi:58866), C11H12NO6P, charge -2, SMILES O=P([O-])([O-])OC[C@@H](O)[C@@H](O)C1=CNC2=C1C=CC=C2
- L-serine (MNXM737787; chebi:33384), C3H7NO3, charge 0, SMILES [NH3+][C@@H](CO)C(=O)[O-]
EC numbers: 4.2.1.20 (tryptophan synthase)

The same reaction in each source database:
- BiGG SERH (L-serine hydrolyase): Glyceraldehyde 3-phosphate + H2O H2O + L-Tryptophan = C'-(3-Indolyl)-glycerol 3-phosphate + L-Serine
- BiGG TRPS1 (Tryptophan synthase (indoleglycerol phosphate)): Glyceraldehyde 3-phosphate + H2O H2O + L-Tryptophan = C'-(3-Indolyl)-glycerol 3-phosphate + L-Serine
- SABIO-RK 2612: L-Serine + (3-Indolyl)-glycerol phosphate = H2O + L-Tryptophan + Glyceraldehyde 3-phosphate
